A human gene variant entry

Variations:
* mutations; OmimVar: 603673

Networks:
* HH signaling (nt06501)

Diseases:
* Basal cell carcinoma (H00039)

The variant described above: PTCH2 mutation
KEGG variant 8643v1, Homo sapiens
Type: Loss of function
Gene: PTCH2  protein patched homolog 2 isoform 1

References:
* Sasai N et al. Hedgehog Signal and Genetic Disorders. Front Genet 10:1103 (2019) PMID:31781166
